MNXR144851: Mannose-(inositol-P)2-ceramide, ceramide-3 (24C) phospholipase C

Reaction: mannose-(inositol-P)2-ceramide, ceramide-3 (24C), yeast-specific (MNXM12206) + 100 H2O (WATER) = 100 Mannose inositol P 2 (MNXM5816) + 100 N-(2-hydroxytetracosanoyl)-(4R)-hydroxysphinganine (MNXM63174)
Not balanced or not checked.
Compounds:
- mannose-(inositol-P)2-ceramide, ceramide-3 (24C), yeast-specific (MNXM12206; seedM:cpd15257)
- H2O (WATER; mnx:WATER), H2O, charge 0, SMILES [H]O[H]
- Mannose inositol P 2 (MNXM5816; biggM:man2mi1p__D)
- N-(2-hydroxytetracosanoyl)-(4R)-hydroxysphinganine (MNXM63174; chebi:52373), C42H85NO5, charge 0, SMILES CCCCCCCCCCCCCCCCCCCCCCC(O)C(=O)N[C@@H](CO)[C@H](O)[C@H](O)CCCCCCCCCCCCCC

The same reaction in each source database:
- ModelSEED rxn13351 (Mannose-(inositol-P)2-ceramide, ceramide-3 (24C) phospholipase C; MIP2C324PLC_SC): H2O + 0.01 mannose-(inositol-P)2-ceramide, ceramide-3 (24C), yeast-specific = H+ + Ceramide-3 Phytosphingosine:n-C24:0OH) + Mannose-(inositol-P)2
